Organism: Homo sapiens
Source: CORUM
Purification: anti bait coimmunoprecipitation
Reference: PMID 8995708

Subunits (3):
- CREBBP (CREB binding lysine acetyltransferase): CREB-binding protein
- ARID1A (AT-rich interaction domain 1A): AT-rich interactive domain-containing protein 1A
- EP300 (EP300 lysine acetyltransferase): Histone acetyltransferase p300

Complex: p300-CBP-p270 complex
Functions: DNA binding; nucleus; positive regulation of DNA-templated transcription
